Protein: SKIL (SKI like proto-oncogene)
Species: Homo sapiens
Database: PhosphoSitePlus regulatory sites
Protein type: Cell development/differentiation; Transcription, coactivator/corepressor
UniProt: P12757

Modified sites with a known effect (5):
- K50 sumoylation: INKVPTVkKEHLDDY | process: cell differentiation, inhibited; carcinogenesis, inhibited; cell growth, inhibited; transcription, inhibited | PMID 16966324; 17202138; 28493978
- K383 sumoylation: QSWYPVIkQEGDHVS | process: carcinogenesis, inhibited; cell growth, inhibited; transcription, inhibited | PMID 16966324; 28493978
- K440 ubiquitylation: SISRQSEkAHSSGKL | function: protein degradation | process: signaling pathway regulation | note: TGF-beta signaling | PMID 11691834
- K446 ubiquitylation: EKAHSSGkLQKTVSY | function: protein degradation | process: signaling pathway regulation | note: TGF-beta signaling | PMID 11691834
- K449 ubiquitylation: HSSGKLQkTVSYPDV | function: protein degradation | process: signaling pathway regulation | note: TGF-beta signaling | PMID 11691834
